Diisopentadecanoylphosphatidylethanolamine (cpd15698) in ModelSEED biochemistry

formula C35H70NO8P, charge 0, mass 663.0

Formed in:
- 2 H+ + Diisopentadecanoylphosphatidylserine <=> CO2 + Diisopentadecanoylphosphatidylethanolamine (rxn10235, EC 4.1.1.65)
Consumed in:
- 0.01816 phosphatidylethanolamine ditetradecanoyl + 0.07327 phosphatidylethanolamine dihexadecanoyl + 0.02483 phosphatidylethanolamine dioctadecanoyl + 0.005699 Phosphatidylglycerol ditetradecanoyl + 0.02308 Phosphatidylglycerol dihexadecanoyl + 0.007846 Phosphatidylglycerol dioctadecanoyl + 0.05369 Diisoheptadecanoylphosphatidylethanolamine + 0.1262 Dianteisoheptadecanoylphosphatidylethanolamine + 0.008684 Diisotetradecanoylphosphatidylethanolamine + 0.1459 Diisopentadecanoylphosphatidylethanolamine + 0.2473 Dianteisopentadecanoylphosphatidylethanolamine + 0.0341 Diisohexadecanoylphosphatidylethanolamine + 0.008709 Triglucosyl-1,2 dipalmitoylglycerol + 0.002095 Triglucosyl-1,2 dimyristoylglycerol + 0.003029 Triglucosyl-1,2 distearoylglycerol + 0.006468 Triglucosyl-1,2 diisoheptadecanoylglycerol + 0.0152 Triglucosyl-1,2 dianteisoheptadecanoylglycerol + 0.001002 Triglucosyl-1,2 diisotetradecanoylglycerol + 0.0171 Triglucosyl-1,2 diisopentadecanoylglycerol + 0.02897 Triglucosyl-1,2 dianteisopentadecanoylglycerol + 0.004053 Triglucosyl-1,2 diisohexadecanoylglycerol + 0.01694 Diisoheptadecanoylphosphatidylglycerol + 0.03982 Dianteisoheptadecanoylphosphatidylglycerol + 0.002726 Diisotetradecanoylphosphatidylglycerol + 0.04589 Diisopentadecanoylphosphatidylglycerol + 0.07776 Dianteisopentadecanoylphosphatidylglycerol + 0.01074 Diisohexadecanoylphosphatidylglycerol + 0.01447 Diglucosyl-1,2 dipalmitoylglycerol + 0.003517 Diglucosyl-1,2 dimyristoylglycerol + 0.004989 Diglucosyl-1,2 distearoylglycerol + 0.0107 Diglucosyl-1,2 diisoheptadecanoylglycerol + 0.02515 Diglucosyl-1,2 dianteisoheptadecanoylglycerol + 0.001682 Diglucosyl-1,2 diisotetradecanoylglycerol + 0.02855 Diglucosyl-1,2 diisopentadecanoylglycerol + 0.04838 Diglucosyl-1,2 dianteisopentadecanoylglycerol + 0.006735 Diglucosyl-1,2 diisohexadecanoylglycerol + 0.01119 Monoglucosyl-1,2 dipalmitoylglycerol + 0.00276 Monoglucosyl-1,2 dimyristoylglycerol + 0.003807 Monoglucosyl-1,2 distearoylglycerol + 0.008216 Monoglucosyl-1,2 diisoheptadecanoylglycerol + 0.01931 Monoglucosyl-1,2 dianteisoheptadecanoylglycerol + 0.00132 Monoglucosyl-1,2 diisotetradecanoylglycerol + 0.02224 Monoglucosyl-1,2 diisopentadecanoylglycerol + 0.03768 Monoglucosyl-1,2 dianteisopentadecanoylglycerol + 0.005208 Monoglucosyl-1,2 diisohexadecanoylglycerol + 0.002845 Palmitoyllysylphophatidylglycerol + 0.0006934 Myristoyllysylphophatidylglycerol + 0.0009777 Stearoyllysylphophatidylglycerol + 0.0021 Isoheptadecanoyllysylphophatidylglycerol + 0.004935 Anteisoheptadecanoyllysylphophatidylglycerol + 0.0003316 Isotetradecanoyllysylphophatidylglycerol + 0.005621 Isopentadecanoyllysylphophatidylglycerol + 0.009523 Anteisopentadecanoyllysylphophatidylglycerol + 0.001324 Isohexadecanoyllysylphophatidylglycerol + 0.0005977 Palmitoylcardiolipin (B. subtilis) + 0.0001484 Myristoylcardiolipin (B. subtilis) + 0.0002022 Stearoylcardiolipin (B. subtilis) + 0.0004375 Isoheptadecanoylcardiolipin (B. subtilis) + 0.001028 Anteisoheptadecanoylcardiolipin (B. subtilis) + 0.001192 Isopentadecanoylcardiolipin (B. subtilis) + 0.002019 Anteisopentadecanoylcardiolipin (B. subtilis) + 0.0002781 Isohexadecanoylcardiolipin (B. subtilis) <=> Lipid composition of B. subtilis (rxn10201)
- 6.06e-05 phosphatidylethanolamine ditetradecanoyl + 5.57e-05 phosphatidylethanolamine dihexadecanoyl + 5.15e-05 phosphatidylethanolamine dioctadecanoyl + 5.78e-05 Phosphatidylglycerol ditetradecanoyl + 5.33e-05 Phosphatidylglycerol dihexadecanoyl + 4.95e-05 Phosphatidylglycerol dioctadecanoyl + 5.35e-05 Diisoheptadecanoylphosphatidylethanolamine + 5.35e-05 Dianteisoheptadecanoylphosphatidylethanolamine + 6.06e-05 Diisotetradecanoylphosphatidylethanolamine + 5.8e-05 Diisopentadecanoylphosphatidylethanolamine + 5.8e-05 Dianteisopentadecanoylphosphatidylethanolamine + 5.57e-05 Diisohexadecanoylphosphatidylethanolamine + 5.14e-05 Diisoheptadecanoylphosphatidylglycerol + 5.14e-05 Dianteisoheptadecanoylphosphatidylglycerol + 5.78e-05 Diisotetradecanoylphosphatidylglycerol + 5.55e-05 Diisopentadecanoylphosphatidylglycerol + 5.55e-05 Dianteisopentadecanoylphosphatidylglycerol + 5.33e-05 Diisohexadecanoylphosphatidylglycerol + 2.85e-05 Palmitoylcardiolipin (B. subtilis) + 3.11e-05 Myristoylcardiolipin (B. subtilis) + 2.63e-05 Stearoylcardiolipin (B. subtilis) + 2.74e-05 Isoheptadecanoylcardiolipin (B. subtilis) + 2.74e-05 Anteisoheptadecanoylcardiolipin (B. subtilis) + 2.97e-05 Isopentadecanoylcardiolipin (B. subtilis) + 2.97e-05 Anteisopentadecanoylcardiolipin (B. subtilis) + 2.85e-05 Isohexadecanoylcardiolipin (B. subtilis) <=> Generic lipid content (rxn11921)
- 0.0003477 Diisoheptadecanoylphosphatidylethanolamine + 0.0003937 Diisotetradecanoylphosphatidylethanolamine + 0.0003771 Diisopentadecanoylphosphatidylethanolamine + 0.0003618 Diisohexadecanoylphosphatidylethanolamine <=> Isobranched phosphatidylethanolamine (rxn12466)